MNXR126075: D-Sorbitol:(acceptor) 1-oxidoreductase

Reaction: AH2 (MNXM1102421) + alpha-L-sorbopyranose (MNXM1364097) = A (MNXM35) + D-sorbitol (MNXM736685)
Not balanced or not checked.
EC numbers: 1.1.99.21 (D-sorbitol dehydrogenase (acceptor))

The same reaction in each source database:
- ModelSEED rxn06027 (D-Sorbitol:(acceptor) 1-oxidoreductase; R01697): Sorbitol + A = L-Sorbose + AH2
